MNXR166445: reaction in the MetaNetX namespace

Reaction: UDP-alpha-D-galacturonate (MNXM1092) + di-trans,nona-cis-dodecaprenyl phosphate (MNXM746702) = UDP (MNXM1102128) + beta-D-galacturonosyl di-trans,nona-cis-dodecaprenyl phosphate (MNXM1370070)
Mass and charge balanced.
Compounds:
- UDP-alpha-D-galacturonate (MNXM1092; chebi:57635), C15H19N2O18P2, charge -3, SMILES O=C1C=CN([C@@H]2O[C@H](COP(=O)([O-])OP(=O)([O-])O[C@H]3O[C@H](C(=O)[O-])[C@H](O)[C@H](O)[C@H]3O)[C@@H](O)[C@H]2O)C(=O)N1
- di-trans,nona-cis-dodecaprenyl phosphate (MNXM746702; chebi:142345), C60H97O4P, charge -2, SMILES CC(C)=CCC/C(C)=C/CC/C(C)=C/CC/C(C)=C\CC/C(C)=C\CC/C(C)=C\CC/C(C)=C\CC/C(C)=C\CC/C(C)=C\CC/C(C)=C\CC/C(C)=C\CC/C(C)=C\COP(=O)([O-])[O-]
- UDP (MNXM1102128; chebi:58223), C9H11N2O12P2, charge -3, SMILES O=C1C=CN([C@@H]2O[C@H](COP(=O)([O-])OP(=O)([O-])[O-])[C@@H](O)[C@H]2O)C(=O)N1
- beta-D-galacturonosyl di-trans,nona-cis-dodecaprenyl phosphate (MNXM1370070; chebi:142217), C66H105O10P, charge -2, SMILES CC(C)=CCC/C(C)=C/CC/C(C)=C/CC/C(C)=C\CC/C(C)=C\CC/C(C)=C\CC/C(C)=C\CC/C(C)=C\CC/C(C)=C\CC/C(C)=C\CC/C(C)=C\CC/C(C)=C\COP(=O)([O-])O[C@@H]1O[C@H](C(=O)[O-])[C@H](O)[C@H](O)[C@H]1O

The same reaction in each source database:
- Rhea 26006: di-trans,nona-cis-dodecaprenyl phosphate + UDP-alpha-D-galacturonate = beta-D-galacturonosyl di-trans,nona-cis-dodecaprenyl phosphate + UDP
